A compound

## Properties
* Formula: HgR

## Reactions
* this compound + H+ <=> Alkane + Mercury(2+) (R03529, EC 4.99.1.2)

The compound described above: Alkylmercury
KEGG compound C01343
Also called: RHg+; Alkylmercury ion

## Comment
* Generic compound in reaction hierarchy
* R = CH3

## Cross-references
* PubChem: 4548
* ChEBI: 33255
